Organism: Methylorubrum extorquens (strain CM4 / NCIMB 13688) (Methylobacterium extorquens)

Sub-pathway: riboflavin from 2-hydroxy-3-oxobutyl phosphate and 5-amino-6-(D-ribitylamino)uracil
Step 1 of 2: 6,7-dimethyl-8-ribityllumazine synthase, gene ribH (Mchl_3486), UniProt B7KUS7, EC 2.5.1.78
  (2S)-2-hydroxy-3-oxobutyl phosphate + 5-amino-6-(D-ribitylamino)uracil = 6,7-dimethyl-8-(1-D-ribityl)lumazine + phosphate + 2 H2O + H(+) [RHEA:26152]
  Evidence for the pathway: by sequence model

Pathway: riboflavin biosynthesis (cofactor biosynthesis) in Methylorubrum extorquens (strain CM4 / NCIMB 13688) (Methylobacterium extorquens).
